Dual specificity mitogen-activated protein kinase kinase

Organism: Homo sapiens

Subunits:
Dual specificity mitogen-activated protein kinase kinase 1 (MAP2K1, UniProt Q02750), EC 2.7.12.2. Dual specificity protein kinase which acts as an essential component of the MAP kinase signal transduction pathway. Binding of extracellular ligands such as growth factors, cytokines and hormones to their cell-surface receptors activates RAS and this initiates RAF1 activation. RAF1 then further activates the dual-specificity protein kinases MAP2K1/MEK1 and MAP2K2/MEK2. Both MAP2K1/MEK1 and MAP2K2/MEK2 function specifically in the MAPK/ERK cascade, and catalyze the concomitant phosphorylation of a threonine and a tyrosine residue in a Thr-Glu-Tyr sequence located in the extracellular signal-regulated kinases MAPK3/ERK1 and MAPK1/ERK2, leading to their activation and further transduction of the signal within the MAPK/ERK cascade. Depending on the cellular context, this pathway mediates diverse biological functions such as cell growth, adhesion, survival and differentiation, predominantly through the regulation of transcription, metabolism and cytoskeletal rearrangements. One target of the MAPK/ERK cascade is peroxisome proliferator-activated receptor gamma (PPARG), a nuclear receptor that promotes differentiation and apoptosis. MAP2K1/MEK1 has been shown to export PPARG from the nucleus. The MAPK/ERK cascade is also involved in the regulation of endosomal dynamics, including lysosome processing and endosome cycling through the perinuclear recycling compartment (PNRC), as well as in the fragmentation of the Golgi apparatus during mitosis.
Dual specificity mitogen-activated protein kinase kinase 2 (MAP2K2, UniProt P36507), EC 2.7.12.2. Catalyzes the concomitant phosphorylation of a threonine and a tyrosine residue in a Thr-Glu-Tyr sequence located in MAP kinases. Activates the ERK1 and ERK2 MAP kinases

Reactions it takes part in:
RAF proto-oncogene serine/threonine-protein kinase => Dual specificity mitogen-activated protein kinase kinase
Dual specificity mitogen-activated protein kinase kinase => Mitogen-activated protein kinase 1
RAF proto-oncogene serine/threonine-protein kinase without zinc => Dual specificity mitogen-activated protein kinase kinase + Dual specificity mitogen-activated protein kinase kinase 2
Dual specificity mitogen-activated protein kinase kinase => ERK1, ERK2

Regulation:
RAF1 activates (+) Dual specificity mitogen-activated protein kinase kinase